EC 4.1.2.14: 2-dehydro-3-deoxy-phosphogluconate aldolase (BRENDA) (part 1 of 2)
Reaction: 2-dehydro-3-deoxy-6-phospho-D-gluconate = pyruvate + D-glyceraldehyde 3-phosphate
Class: Lyases > Carbon-carbon lyases > Aldehyde-lyases
Synonyms: KDPG aldolase, Phospho-2-keto-3-deoxygluconate aldolase, aldolase, phospho-2-keto-3-deoxygluconate, Phospho-2-keto-3-deoxygluconic aldolase, 2-keto-3-deoxy-6-phosphogluconic aldolase, 2-keto-3-deoxy-6-phosphogluconate aldolase, 6-Phospho-2-keto-3-deoxygluconate aldolase, 2-keto-3-deoxygluconate-6-phosphate aldolase, 2-keto-3-deoxygluconate-6-P-aldolase, ODPG aldolase, 2-oxo-3-deoxy-6-phosphogluconate aldolase, KDPG-aldolase, Phospho-2-dehydro-3-deoxygluconate aldolase, 2-dehydro-3-deoxyphosphogluconate aldolase, 6-phospho-2-dehydro-3-deoxy-D-gluconate D-glyceraldehyde-3-phosphate-lyase, KDGA, KD(P)G aldolase, 2-keto-3-deoxy-(6-phospho)-gluconate aldolase, eda, KDPGlc aldolase, KDPGA, 2-dehydro-3-deoxy-phosphogluconate aldolase
BRENDA pathways: Entner Doudoroff pathway; degradation of sugar acids; sulfated glycosaminoglycan metabolism
KEGG pathways: Galactose metabolism; Microbial metabolism in diverse environments; Pentose phosphate pathway
MetaCyc pathways: 3,6-anhydro-alpha-L-galactopyranose degradation; 4-deoxy-L-threo-hex-4-enopyranuronate degradation; D-fructuronate degradation; D-galactonate degradation; D-galacturonate degradation I; D-glucosaminate degradation; Entner-Doudoroff pathway II (non-phosphorylative); Entner-Doudoroff pathway III (semi-phosphorylative); Entner-Doudoroff shunt; L-glucose degradation

Protein:
- Pelomonas saccharophila, Pseudomonas fluorescens, Pelomonas saccharophila A 3.12, Pseudomonas putida, Zymomonas mobilis, Bradyrhizobium japonicum, Bradyrhizobium japonicum CC409, Bradyrhizobium lupini, Bradyrhizobium lupini RL3001, Mesorhizobium loti, Mesorhizobium loti NZP2213, Rhizobium leguminosarum, Rhizobium leguminosarum CC224, Rhizobium leguminosarum SU391, Rhizobium phaseoli, Rhizobium phaseoli CC365, Rhizobium sp., Sinorhizobium meliloti, Sinorhizobium meliloti SU216, Escherichia coli, Helicobacter pylori, Thermotoga maritima, Saccharolobus solfataricus, Cupriavidus necator, Cupriavidus necator H16 / ATCC 23440 / NCIB 10442 / S-10-1, Zymomonas mobilis ZM4, Legionella pneumophila [Meloche 1964, Meloche 1966, Meloche 1967, Hammerstedt 1971, Robertson 1971, Vandlen 1973, Wood 1972, Hammerstedt 1975, Meloche 1975a, Meloche 1975b, Monti 1979, Suzuki 1980, Mavridis 1982, Scopes 1984, Knappmann 1995, Chakrabarti 1987, Shelton 1995, Mendz 1994, Conway 1991, Griffiths 2002, Buchanan 1999, Bell 2003, Fong 2000, Braga 2004, Fullerton 2006]
- further papers [Theodossis 2004, Voss 2006, Walters 2008, Selby 2006, Cheriyan 2007, Pauluhn 2008, Ryu 2010, Harada 2010, Cheriyan 2012]
- a L-lysine producer of Methylophilus methylotrophus is constructed by the introduction of the Escherichia coli edd-eda operon; Escherichia coli [Ishikawa 2008]
- bifunctional enzyme Ec4.1.2.14/Ec4.1.3.16; Azotobacter vinelandii [Taha 1994]
- strain Lhet2, strain PW2, strain KLB, strain OP and strain QBP; Acidiphilium cryptum [Shuttleworth 1985]
- A0A0B6VQ18; Flavobacterium sp. UMI-01 [Nishiyama 2017]
- A4VVI7 (serotype 2); Streptococcus suis [Zhang 2008]
- eda (P0A955); Escherichia coli [Allard 2001, Wymer 2001, Schapfl 2018, Morita 2017]
- eda (Q00384); Zymomonas mobilis subsp. mobilis, Zymomonas mobilis subsp. mobilis ATCC 31821 [Seo 2018]
- eda (Q0K1X1); Cupriavidus necator, Cupriavidus necator H16 / ATCC 23440 / NCIB 10442 / S-10-1 [Lin 2012]
- kdgA (Q704D1); Thermoproteus tenax [Pauluhn 2008]
- kdgA1 (D4GV57); Haloferax volcanii, Haloferax volcanii H26 [Sutter 2016]
- O54288; Saccharolobus solfataricus [Zaitsev 2018]

Reaction and mechanism:
- 2-dehydro-3-deoxy-6-phospho-D-gluconate = pyruvate + D-glyceraldehyde 3-phosphate (Schiff base formation between a lysine epsilon-amino group and carbonyl compounds 6-phospho-2-dehydro-3-deoxy-D-gluconate); Pseudomonas putida [Wood 1972]
- 2-dehydro-3-deoxy-6-phospho-D-gluconate = pyruvate + D-glyceraldehyde 3-phosphate (a mechanism is proposed that is based on the crystallographic studies); Thermotoga maritima [Fullerton 2006]
- 2-dehydro-3-deoxy-6-phospho-D-gluconate = pyruvate + D-glyceraldehyde 3-phosphate (a mechanism is proposed that is based on the crystallographic studies of mutant enzyme E45N); Escherichia coli [Fullerton 2006]
- 2-dehydro-3-deoxy-6-phospho-D-gluconate = pyruvate + D-glyceraldehyde 3-phosphate (mechanism); Pseudomonas putida, Escherichia coli [Wood 1972, Allard 2001]
- 2-dehydro-3-deoxy-6-phospho-D-gluconate = pyruvate + D-glyceraldehyde 3-phosphate (stereochemistry, both the exchanging proton from water and D-glyceraldehyde-3-phosphate attack the same face of the enzyme-bound pyruvyleneamine); Pseudomonas putida [Meloche 1975a]

Natural substrates and products:
- constitutive enzyme; Pelomonas saccharophila [Meloche 1975b]
- enzyme of the Entner-Doudoroff pathway; Sinorhizobium meliloti, Bradyrhizobium japonicum, Rhizobium sp., Rhizobium leguminosarum, Rhizobium phaseoli, Mesorhizobium loti, Bradyrhizobium lupini, Rhizobium leguminosarum SU391, Rhizobium sp. BICC610, Rhizobium sp. BICC613, Rhizobium phaseoli CC365, Rhizobium sp. BICC609, Bradyrhizobium lupini RL3001, Sinorhizobium meliloti SU216, Rhizobium sp. BICC614, Rhizobium sp. U8, Bradyrhizobium japonicum CC409, Rhizobium leguminosarum CC224, Mesorhizobium loti NZP2213, Zymomonas mobilis [Chakrabarti 1987, Conway 1991]
- induced in cells grown on glucose or gluconate; Pseudomonas fluorescens [Meloche 1966]
- key enzyme in Entner-Doudoroff pathway; Pseudomonas putida [Bell 2003]
- key enzyme of the Entner-Doudoroff pathway; Acidiphilium cryptum [Shuttleworth 1985]
- 2-dehydro-3-deoxy-6-phospho-D-gluconate -> pyruvate + D-glyceraldehyde 3-phosphate; Escherichia coli, Zymomonas mobilis subsp. mobilis, Zymomonas mobilis subsp. mobilis ATCC 31821, Flavobacterium sp. UMI-01 [Morita 2017, Seo 2018, Nishiyama 2017]
- 2-dehydro-3-deoxy-6-phospho-D-gluconate -> pyruvate + D-glyceraldehyde 3-phosphate (preferred substrate); Saccharolobus solfataricus [Zaitsev 2018]
- 2-dehydro-3-deoxy-6-phospho-D-gluconate <=> pyruvate + D-glyceraldehyde 3-phosphate; Saccharolobus solfataricus, Thermoproteus tenax, Haloferax volcanii, Haloferax volcanii H26 [Pauluhn 2008, Sutter 2016]
- 2-dehydro-3-deoxy-D-galactonate -> pyruvate + D-glyceraldehyde; Saccharolobus solfataricus [Pauluhn 2008]
- 2-dehydro-3-deoxy-D-gluconate 6-phosphate <=> pyruvate + D-glyceraldehyde 3-phosphate; Streptococcus suis, Escherichia coli [Zhang 2008, Ishikawa 2008]
- 2-dehydro-3-deoxy-D-gluconate 6-phosphate <=> pyruvate + D-glyceraldehyde 3-phosphate (key enzyme in Entner-Doudoroff pathway); Escherichia coli [Fong 2000]
- 2-dehydro-3-deoxy-D-gluconate <=> pyruvate + D-glyceraldehyde; Saccharolobus solfataricus, Thermoproteus tenax [Pauluhn 2008]
- 2-keto-3-deoxy-6-phosphogalactonate -> ?; Saccharolobus solfataricus [Pauluhn 2008]
- pyruvate + D-glyceraldehyde 3-phosphate -> 2-dehydro-3-deoxy-6-phospho-D-gluconate; Escherichia coli [Schapfl 2018]

Substrates and products:
- 2-dehydro-3-deoxy-D-galactonate 6-phosphate is a weak substrate; Escherichia coli [Walters 2008]
- catalyzes decarboxylation of oxaloacetate at much slower rate than it cleaves; Pseudomonas putida [Wood 1972]
- catalyzes exchange of the methyl hydrogen of pyruvate with protons of water; Pelomonas saccharophila, Pelomonas saccharophila A 3.12, Pseudomonas putida [Meloche 1967, Wood 1972]
- (4S)-2-oxo-4-hydroxy-4-(2'-pyridyl)butanoate <=> ?; Escherichia coli [Cheriyan 2012]
- 2-dehydro-3-deoxy-6-phospho-D-galactonate -> ? (low activity); Haloferax volcanii, Haloferax volcanii H26 [Sutter 2016]
- 2-dehydro-3-deoxy-6-phospho-D-gluconate -> pyruvate + D-glyceraldehyde 3-phosphate; Thermotoga maritima [Selby 2006]
- 2-dehydro-3-deoxy-6-phospho-D-gluconate <=> pyruvate + D-glyceraldehyde 3-phosphate; Escherichia coli [Cheriyan 2012]
- 2-dehydro-3-deoxy-6-phospho-D-gluconate <=> pyruvate + D-glyceraldehyde 3-phosphate (100% activity); Haloferax volcanii, Haloferax volcanii H26 [Sutter 2016]
- 2-dehydro-3-deoxy-D-galactonate -> pyruvate + D-glyceraldehyde; Saccharolobus solfataricus [Theodossis 2004]
- 2-dehydro-3-deoxy-D-galactonate 6-phosphate -> pyruvate + D-glyceraldehyde 3-phosphate; Escherichia coli [Cheriyan 2007]
- 2-dehydro-3-deoxy-D-gluconate -> ?; Escherichia coli [Cheriyan 2007]
- 2-dehydro-3-deoxy-D-gluconate -> pyruvate + ?; Saccharolobus solfataricus [Zaitsev 2018]
- 2-dehydro-3-deoxy-D-gluconate -> pyruvate + D-glyceraldehyde; Escherichia coli, Saccharolobus solfataricus [Fong 2000, Theodossis 2004]
- 2-dehydro-3-deoxy-D-gluconate -> pyruvate + D-glyceraldehyde (about 1% activity compared to 2-dehydro-3-deoxy-6-phospho-D-gluconate); Haloferax volcanii, Haloferax volcanii H26 [Sutter 2016]
- 2-dehydro-3-deoxy-D-gluconate 6-phosphate -> pyruvate + D-glyceraldehyde 3-phosphate; Pseudomonas fluorescens, Pelomonas saccharophila, Pelomonas saccharophila A 3.12, Pseudomonas putida, Zymomonas mobilis, Acidiphilium cryptum, Sinorhizobium meliloti, Bradyrhizobium japonicum, Rhizobium sp., Rhizobium leguminosarum, Rhizobium phaseoli, Mesorhizobium loti, Bradyrhizobium lupini, Rhizobium leguminosarum SU391, Rhizobium sp. BICC610, Rhizobium sp. BICC613, Rhizobium phaseoli CC365, Rhizobium sp. BICC609, Bradyrhizobium lupini RL3001, Sinorhizobium meliloti SU216, Rhizobium sp. BICC614, Rhizobium sp. U8, Bradyrhizobium japonicum CC409, Rhizobium leguminosarum CC224, Mesorhizobium loti NZP2213, Escherichia coli, Helicobacter pylori, Azotobacter vinelandii, Zymomonas mobilis ZM4, Legionella pneumophila, Legionella pneumophila AM511 [Meloche 1964, Meloche 1966, Meloche 1967, Hammerstedt 1971, Robertson 1971, Vandlen 1973, Wood 1972, Hammerstedt 1975, Meloche 1975a, Meloche 1975b, Monti 1979, Suzuki 1980, Mavridis 1982, Scopes 1984, Shuttleworth 1985, Chakrabarti 1987, Shelton 1995, Mendz 1994, Taha 1994, Conway 1991, Braga 2004, Walters 2008, Cheriyan 2007, Ryu 2010, Harada 2010]
- 2-dehydro-3-deoxy-D-gluconate 6-phosphate -> pyruvate + D-glyceraldehyde 3-phosphate (cleavage reaction is favoured); Zymomonas mobilis [Knappmann 1995]
- 2-dehydro-3-deoxy-D-gluconate 6-phosphate -> pyruvate + D-glyceraldehyde 3-phosphate (highly specific in direction of cleavage); Pseudomonas putida [Wood 1972]
- 2-dehydro-3-deoxy-D-gluconate 6-phosphate <=> pyruvate + D-glyceraldehyde 3-phosphate; Thermotoga maritima, Escherichia coli [Griffiths 2002, Buchanan 1999, Fong 2000]
- 2-dehydro-3-deoxy-D-gluconate 6-phosphate <=> pyruvate + D-glyceraldehyde 3-phosphate (formation of Schiff base intermediate); Pseudomonas putida, Escherichia coli [Bell 2003, Allard 2001]
- 2-dehydro-4-hydroxy-4-(2'-pyridyl)butyrate -> ?; Escherichia coli [Cheriyan 2007]
- 2-dehydro-4-hydroxyoctonate -> ?; Escherichia coli [Cheriyan 2007]
- 2-oxobutyrate + 2-pyridine carboxaldehyde -> ? (weak substrate for wild-type enzyme, good substrate for K133Q/T161K mutant); Escherichia coli [Wymer 2001]
- 2-oxobutyrate + D-glyceraldehyde -> ? (weak substrate); Thermotoga maritima [Griffiths 2002]
- 2-pyridinecarboxyaldehyde + pyruvate -> (S)-4-hydroxy-2-keto-4-(2'-pyridyl)butyrate (typical isolated yield of product is 80-90% after reverse-phase C18 purification. Reaction is also doable with substrates other than 2-pyridinecarboxyaldehyde. Enantiomeric excess greater than 99.7%); Thermotoga maritima [Selby 2006]
- 3-fluoropyruvate + 2-pyridine carboxaldehyde -> ? (weak substrate for wild-type enzyme, good substrate for K133Q/T161K mutant); Escherichia coli [Wymer 2001]
- 3-fluoropyruvate + D-glyceraldehyde -> ? (weak substrate); Thermotoga maritima [Griffiths 2002]
- 4-hydroxy-2-oxooctonate <=> ?; Escherichia coli [Cheriyan 2012]
- D-2-dehydro-3-deoxygluconate -> pyruvate + D-glyceraldehyde (poor substrate); Escherichia coli [Fong 2000]
- pyruvate + 2-pyridine carboxaldehyde -> ? (weak substrate); Thermotoga maritima [Griffiths 2002]
- pyruvate + 2-pyridine carboxaldehyde <=> ? (wild-type, 25% of activity with D-glyceraldehyde 3-phosphate, mutant T161S/S184L, 89% of wild-type activity with D-glyceraldehyde 3-phosphate); Escherichia coli [Cheriyan 2012]
- pyruvate + 3-pyridine carboxaldehyde <=> ? (wild-type, 0.5% of activity with D-glyceraldehyde 3-phosphate, mutant T161S/S184L, 1% of wild-type activity with D-glyceraldehyde 3-phosphate); Escherichia coli [Cheriyan 2012]
- pyruvate + 4-pyridine carboxaldehyde <=> ? (wild-type, 3% of activity with D-glyceraldehyde 3-phosphate, mutant T161S/S184L, 2.5% of wild-type activity with D-glyceraldehyde 3-phosphate); Escherichia coli [Cheriyan 2012]
- pyruvate + benzaldehyde -> ?; Escherichia coli [Wymer 2001]
- pyruvate + D-erythrose -> ? (weak substrate); Thermotoga maritima, Escherichia coli [Griffiths 2002, Wymer 2001]
- Pyruvate + D-erythrose 4-phosphate -> 3-Deoxy-D-riboheptulosonic acid 7-phosphate (28% of the activity with D-glyceraldehyde 3-phosphate); Zymomonas mobilis [Knappmann 1995]
- pyruvate + D-glyceraldehyde -> 2-dehydro-3-deoxy-D-gluconate; Escherichia coli [Wymer 2001]
- Pyruvate + D-glyceraldehyde -> ? (35% of the activity with D-glyceraldehyde 3-phosphate); Zymomonas mobilis [Knappmann 1995]
- Pyruvate + D-glyceraldehyde 3-phosphate -> 6-Phospho-2-dehydro-3-deoxy-D-gluconate; Pelomonas saccharophila, Pelomonas saccharophila A 3.12, Zymomonas mobilis [Meloche 1967, Knappmann 1995]
- pyruvate + D-glyceraldehyde 3-phosphate <=> 2-dehydro-3-deoxy-6-phospho-D-gluconate; Haloferax volcanii, Haloferax volcanii H26 [Sutter 2016]
- Pyruvate + D-glyceraldehyde 3-phosphate <=> 6-Phospho-2-dehydro-3-deoxy-D-gluconate (mutant T161S/S184L, 15% of wild-type activity); Escherichia coli [Cheriyan 2012]
- pyruvate + D-glyceraldehyde <=> 2-dehydro-3-deoxy-D-gluconate (wild-type, 4% of activity with D-glyceraldehyde 3-phosphate, mutant T161S/S184L, 1% of wild-type activity with D-glyceraldehyde 3-phosphate); Escherichia coli [Cheriyan 2012]
- pyruvate + D-lactaldehyde -> ?; Escherichia coli [Fong 2000]
- pyruvate + D-threose -> ? (weak substrate); Thermotoga maritima [Griffiths 2002]
- pyruvate + DL-3-fluoro-2-hydroxypropanal -> ?; Escherichia coli [Fong 2000]
- pyruvate + DL-glyceraldehyde 3-phosphate -> 2-dehydro-3-deoxy-D-gluconate; Escherichia coli [Fong 2000]
- pyruvate + glycoaldehyde -> ?; Thermotoga maritima, Escherichia coli [Griffiths 2002, Fong 2000]
- Pyruvate + glyoxylate -> ?; Escherichia coli [Fong 2000]
- pyruvate + glyoxylate <=> (4S)-4-hydroxy-2-oxoglutarate; Escherichia coli [Schapfl 2018]
- Pyruvate + glyoxylic acid -> ? (93% of the activity with D-glyceraldehyde 3-phosphate); Zymomonas mobilis [Knappmann 1995]
- pyruvate + L-erythrose -> ? (weak substrate); Thermotoga maritima [Griffiths 2002]
- pyruvate + L-glyceraldehyde 3-phosphate -> ? (weak substrate); Thermotoga maritima [Griffiths 2002]
- pyruvate + L-threose -> ? (weak substrate); Thermotoga maritima [Griffiths 2002]

Cofactors:
- thiamine diphosphate; Escherichia coli [Schapfl 2018]

Metals and ions:
- Ca2+ (activates); Zymomonas mobilis [Knappmann 1995]
- K+ (maximal activities at concentrations of between 1 and 1.5 M KCl); Haloferax volcanii [Sutter 2016]
- Mg2+ (activates); Zymomonas mobilis [Knappmann 1995]
- Mn2+ (activates); Zymomonas mobilis [Knappmann 1995]
- Ni2+ (activates); Zymomonas mobilis [Knappmann 1995]

Inhibitors (-):
- 2,4-dinitrofluorobenzene; Pseudomonas fluorescens [Meloche 1966]
- 2,4-dioxo-4-[2-(trifluoromethyl)phenyl]butanoic acid; Escherichia coli [Braga 2004]
- 2,4-dioxo-4-[3-(trifluoromethyl)phenyl]butanoic acid; Escherichia coli [Braga 2004]
- 2,4-dioxo-4-[4-(trifluoromethyl)phenyl]butanoic acid; Escherichia coli [Braga 2004]
- 2,4-dioxo-4-phenylbutanoic acid; Escherichia coli [Braga 2004]
- 2-Keto-(3S)-3-bromopyruvate; Pseudomonas putida [Monti 1979]
- 2-Keto-3-deoxy-6-phosphogalaconate; Pseudomonas putida [Wood 1972]
- 2-keto-3-deoxygluconate; Pseudomonas putida [Wood 1972]
- 4-(3-methoxyphenyl)-2,4-dioxobutanoic acid; Escherichia coli [Braga 2004]
- 4-(4-methoxyphenyl)-2,4-dioxobutanoic acid; Escherichia coli [Braga 2004]
- 5,5'-dithiobis(2-nitrobenzoate); Helicobacter pylori [Mendz 1994]
- 5-Keto-4-deoxyglucarate; Pseudomonas putida [Wood 1972]
- acetylpyruvic acid; Escherichia coli [Braga 2004]
- Bromopyruvate (pyruvate and 2-keto-3-deoxy-6-phosphogluconate protect); Pelomonas saccharophila [Meloche 1967]
- Cu2+ (strong); Zymomonas mobilis [Knappmann 1995]
- iodoacetamide; Helicobacter pylori [Mendz 1994]
- KCl (100 mM, 67% inhibition); Azotobacter vinelandii [Taha 1994]
- KI (100 mM, 93% inhibition); Azotobacter vinelandii [Taha 1994]
- NaBH4; Pseudomonas fluorescens [Meloche 1964, Meloche 1966]
- NaBr (100 mM, 88% inhibition); Azotobacter vinelandii [Taha 1994]
- NaCl (100 mM, 76% inhibition); Azotobacter vinelandii [Taha 1994]
- NaF (100 mM, 45% inhibition); Azotobacter vinelandii [Taha 1994]
- NaI (100 mM, 93% inhibition); Azotobacter vinelandii [Taha 1994]

Ki:
- 0.03 mM for 2,4-dioxo-4-[3-(trifluoromethyl)phenyl]butanoic acid (pH 7.6, 25°C); Escherichia coli [Braga 2004]
- 0.04 mM for 2,4-dioxo-4-[2-(trifluoromethyl)phenyl]butanoic acid (pH 7.6, 25°C); Escherichia coli [Braga 2004]
- 0.07 mM for 2,4-dioxo-4-phenylbutanoic acid (pH 7.6, 25°C); Escherichia coli [Braga 2004]
- 0.075 mM for 4-(3-methoxyphenyl)-2,4-dioxobutanoic acid (pH 7.6, 25°C); Escherichia coli [Braga 2004]
- 0.18 mM for 4-(4-methoxyphenyl)-2,4-dioxobutanoic acid (pH 7.6, 25°C); Escherichia coli [Braga 2004]
- 0.25 mM for acetylpyruvic acid (pH 7.6, 25°C); Escherichia coli [Braga 2004]
- 0.38 mM for 2,4-dioxo-4-[4-(trifluoromethyl)phenyl]butanoic acid (pH 7.6, 25°C); Escherichia coli [Braga 2004]

KM:
- 0.006 mM for 2-dehydro-3-deoxy-D-gluconate 6-phosphate (KA3-L1 variant, pH 7.5, 25°C); Escherichia coli [Fong 2000]
- 0.03 mM for 2-dehydro-3-deoxy-D-gluconate 6-phosphate (KA2 variant, pH 7.5, 25°C); Escherichia coli [Fong 2000]
- 0.03 mM for 2-dehydro-3-deoxy-D-gluconate 6-phosphate (KA3 variant, pH 7.5, 25°C); Escherichia coli [Fong 2000]
- 0.038 mM for 6-phospho-2-dehydro-3-deoxy-D-gluconate; Azotobacter vinelandii [Taha 1994]
- 0.05 mM for 2-dehydro-3-deoxy-6-phospho-D-gluconate (mutant T161S, pH 7.5, 25°C); Escherichia coli [Cheriyan 2012]
- 0.053 mM for 6-phospho-2-dehydro-3-deoxy-D-gluconate; Zymomonas mobilis [Knappmann 1995]
- 0.06 mM for 2-dehydro-3-deoxy-D-gluconate 6-phosphate (pH 7.6, 25°C); Escherichia coli [Braga 2004]
- 0.073 mM for 6-phospho-2-dehydro-3-deoxy-D-gluconate; Pseudomonas putida [Hammerstedt 1975]
- 0.1 mM for 2-dehydro-3-deoxy-6-phospho-D-gluconate (wild-type, pH 7.5, 25°C); Escherichia coli [Cheriyan 2012]
- 0.1 mM for 2-dehydro-3-deoxy-D-gluconate 6-phosphate (wild type enzyme, in 100 mM HEPES, pH 7.5); Escherichia coli [Cheriyan 2007]
- 0.1 mM for 2-dehydro-3-deoxy-D-gluconate 6-phosphate (wild type enzyme, in 20 mM HEPES, pH 7.5, at 23°C); Escherichia coli [Walters 2008]
- 0.1 mM for 2-keto-3-deoxy-6-phosphogluconate; Thermotoga maritima [Selby 2006]
- 0.1 mM for 6-phospho-2-dehydro-3-deoxy-D-gluconate; Pseudomonas putida [Wood 1972]
- 0.11 mM for 6-phospho-2-dehydro-3-deoxy-D-gluconate; Pseudomonas fluorescens [Meloche 1964]
- 0.15 mM for 2-dehydro-3-deoxy-D-gluconate 6-phosphate (KA1-2 variant, pH 7.5, 25°C); Escherichia coli [Fong 2000]
- 0.16 mM for 2-dehydro-3-deoxy-D-gluconate 6-phosphate (mutant enzyme S184A, in 100 mM HEPES, pH 7.5); Escherichia coli [Cheriyan 2007]
- 0.2 mM for 2-dehydro-3-deoxy-D-gluconate 6-phosphate; Thermotoga maritima [Griffiths 2002]
- 0.2 mM for 2-dehydro-3-deoxy-D-gluconate 6-phosphate (mutant enzyme T161A, in 20 mM HEPES, pH 7.5, at 23°C); Escherichia coli [Walters 2008]
- 0.21 mM for 2-dehydro-3-deoxy-D-gluconate 6-phosphate (KA1-3 variant, pH 7.5, 25°C); Escherichia coli [Fong 2000]
- 0.22 mM for 2-dehydro-3-deoxy-D-gluconate 6-phosphate (pH 7.5, 40°C); Thermotoga maritima [Griffiths 2002]
- 0.24 mM for 2-dehydro-3-deoxy-6-phospho-D-gluconate (mutant T161S/S18L, pH 7.5, 25°C); Escherichia coli [Cheriyan 2012]
- 0.25 mM for 6-phospho-2-dehydro-3-deoxy-D-gluconate; Zymomonas mobilis [Scopes 1984]
- 0.29 mM for 2-dehydro-3-deoxy-6-phospho-D-gluconate (at pH 7.0 and 42°C); Haloferax volcanii [Sutter 2016]
- 0.3 mM for 2-dehydro-3-deoxy-D-gluconate 6-phosphate (mutant enzyme T161V, in 20 mM HEPES, pH 7.5, at 23°C); Escherichia coli [Walters 2008]
- 0.35 mM for 2-dehydro-3-deoxy-D-gluconate 6-phosphate (mutant enzyme S184L, in 100 mM HEPES, pH 7.5); Escherichia coli [Cheriyan 2007]
- 0.35 mM for 2-dehydro-3-deoxy-D-gluconate 6-phosphate (wild-type enzyme, pH 7.5, 25°C); Escherichia coli [Fong 2000]
- 0.46 mM for 2-dehydro-3-deoxy-D-gluconate 6-phosphate (KA3-L2 variant, pH 7.5, 25°C); Escherichia coli [Fong 2000]
- 0.69 mM for 2-dehydro-3-deoxy-6-phospho-D-gluconate (mutant T161S/S184F, pH 7.5, 25°C); Escherichia coli [Cheriyan 2012]
- 0.9 mM for 2-dehydro-3-deoxy-D-gluconate 6-phosphate (pH 7.5, 70°C); Thermotoga maritima [Griffiths 2002]
- 0.95 mM for 2-dehydro-3-deoxy-D-gluconate 6-phosphate (mutant enzyme S184L, in 100 mM HEPES, pH 7.5); Escherichia coli [Cheriyan 2007]
- 1.2 mM for 2-dehydro-3-deoxy-D-gluconate 6-phosphate (mutant enzyme S184D, in 100 mM HEPES, pH 7.5); Escherichia coli [Cheriyan 2007]
- 1.5 mM for 2-dehydro-3-deoxy-D-gluconate (mutant enzyme S184L, in 100 mM HEPES, pH 7.5); Escherichia coli [Cheriyan 2007]
- 1.6 mM for (4S)-2-oxo-4-hydroxy-4-(2'-pyridyl)butanoate (mutant T161S/S18L, pH 7.5, 25°C); Escherichia coli [Cheriyan 2012]
- 1.7 mM for 2-dehydro-3-deoxy-6-phospho-D-gluconate (mutant S184F, pH 7.5, 25°C); Escherichia coli [Cheriyan 2012]
- 1.8 mM for 2-dehydro-3-deoxy-D-gluconate (mutant enzyme S184D, in 100 mM HEPES, pH 7.5); Escherichia coli [Cheriyan 2007]
- 1.9 mM for 2-dehydro-3-deoxy-D-gluconate (wild type enzyme, in 100 mM HEPES, pH 7.5); Escherichia coli [Cheriyan 2007]
- 10 mM for pyruvate (pH 7.5, wild-type and K133Q/T161K mutant); Escherichia coli [Wymer 2001]
- 10.5 mM for 6-phospho-2-dehydro-3-deoxy-D-gluconate; Helicobacter pylori [Mendz 1994]
- 12 mM for 2-dehydro-3-deoxy-D-gluconate (KA3-L2 variant, pH 7.5, 25°C); Escherichia coli [Fong 2000]
- 13 mM for 2-dehydro-3-deoxy-D-gluconate (KA3 variant, pH 7.5, 25°C); Escherichia coli [Fong 2000]
- 14 mM for 2-dehydro-3-deoxy-D-gluconate (KA2 variant, pH 7.5, 25°C); Escherichia coli [Fong 2000]
- 146 mM for 4-hydroxy-2-oxooctonate (wild-type, pH 7.5, 25°C); Escherichia coli [Cheriyan 2012]
- 15 mM for 4-hydroxy-2-oxooctonate (mutant T161S, pH 7.5, 25°C); Escherichia coli [Cheriyan 2012]
- 150 mM for 2-dehydro-4-hydroxyoctonate (wild type enzyme, in 100 mM HEPES, pH 7.5); Escherichia coli [Cheriyan 2007]
- 2 mM for 2-dehydro-3-deoxy-D-gluconate (KA3-L1 variant, pH 7.5, 25°C); Escherichia coli [Fong 2000]
- 2-5 mM for 4-hydroxy-2-oxooctonate (mutant S184F, pH 7.5, 25°C); Escherichia coli [Cheriyan 2012]
- 2.3 mM for 2-dehydro-3-deoxy-D-gluconate (mutant enzyme S184A, in 100 mM HEPES, pH 7.5); Escherichia coli [Cheriyan 2007]
- 25 mM for 2-dehydro-3-deoxy-D-gluconate (KA1-2 variant, pH 7.5, 25°C); Escherichia coli [Fong 2000]
- 26 mM for 2-dehydro-4-hydroxyoctonate (mutant enzyme S184L, in 100 mM HEPES, pH 7.5); Escherichia coli [Cheriyan 2007]
- 26.3 mM for benzaldehyde (pH 7.5, K133Q/T161K mutant); Escherichia coli [Wymer 2001]
- 285 mM for 2-dehydro-3-deoxy-D-gluconate (wild-type enzyme, pH 7.5, 25°C); Escherichia coli [Fong 2000]
- 3 mM for 2-dehydro-4-hydroxy-4-(2'-pyridyl)butyrate (mutant enzyme S184A, in 100 mM HEPES, pH 7.5); Escherichia coli [Cheriyan 2007]
- 3 mM for 2-dehydro-4-hydroxy-4-(2'-pyridyl)butyrate (mutant enzyme S184D, in 100 mM HEPES, pH 7.5); Escherichia coli [Cheriyan 2007]
- 3 mM for 2-dehydro-4-hydroxy-4-(2'-pyridyl)butyrate (mutant enzyme S184L, in 100 mM HEPES, pH 7.5); Escherichia coli [Cheriyan 2007]
- 3.5 mM for (4S)-2-oxo-4-hydroxy-4-(2'-pyridyl)butanoate (mutant T161S/S184F, pH 7.5, 25°C); Escherichia coli [Cheriyan 2012]
- 32 mM for (4S)-2-oxo-4-hydroxy-4-(2'-pyridyl)butanoate (wild-type, pH 7.5, 25°C); Escherichia coli [Cheriyan 2012]
- 32 mM for 2-dehydro-4-hydroxy-4-(2'-pyridyl)butyrate (wild type enzyme, in 100 mM HEPES, pH 7.5); Escherichia coli [Cheriyan 2007]
- 38 mM for D-glyceraldehyde 3-phosphate (at pH 7.0 and 42°C); Haloferax volcanii [Sutter 2016]
- 4.3 mM for 4-hydroxy-2-oxooctonate (mutant T161S/S18L, pH 7.5, 25°C); Escherichia coli [Cheriyan 2012]
- 43 mM for (4S)-2-oxo-4-hydroxy-4-(2'-pyridyl)butanoate (mutant T161S, pH 7.5, 25°C); Escherichia coli [Cheriyan 2012]
- 49 mM for 2-dehydro-3-deoxy-D-gluconate (KA1-3 variant, pH 7.5, 25°C); Escherichia coli [Fong 2000]
- 5.7 mM for (4S)-2-oxo-4-hydroxy-4-(2'-pyridyl)butanoate (mutant S184F, pH 7.5, 25°C); Escherichia coli [Cheriyan 2012]
- 51 mM for 2-dehydro-4-hydroxyoctonate (mutant enzyme S184D, in 100 mM HEPES, pH 7.5); Escherichia coli [Cheriyan 2007]
- 55 mM for 2-dehydro-3-deoxy-D-gluconate (KA1-4 variant, pH 7.5, 25°C); Escherichia coli [Fong 2000]
- 56 mM for 2-dehydro-4-hydroxyoctonate (mutant enzyme S184A, in 100 mM HEPES, pH 7.5); Escherichia coli [Cheriyan 2007]
- 65 mM for 2-dehydro-3-deoxy-D-gluconate (KA1-1 variant, pH 7.5, 25°C); Escherichia coli [Fong 2000]

References:
[Meloche 1964] Meloche, H.P.; Wood, W.A. Crystallization and characteristics of 2-keto-3-deoxy-6-phosphogluconic aldolase (1964), J. Biol. Chem., 239, 3515-3518.
[Meloche 1966] Meloche, H.P.; Ingram, J.M.; Wood, W.A. 2-Keto-3-deoxy-6-phosphogluconic aldolase (crystalline) (1966), Methods Enzymol., 9, 520-524.
[Meloche 1967] Meloche, H.P. Bromopyruvate inactivation of 2-keto-3-deoxy-6-phosphogluconic aldolase. I. Kinetic evidence for active site specificity (1967), Biochemistry, 6, 2273-2280.
[Hammerstedt 1971] Hammerstedt, R.H.; Möhler, H.; Decker, K.A.; Wood, W.A. Structure of 2-keto-3-deoxy-6-phosphogluconate aldolase. I. Physical evidence for a three-subunit molecule (1971), J. Biol. Chem., 246, 2069-2074.
[Robertson 1971] Robertson, D.C.; Hammerstedt, R.H.; Wood, W.A. Structure of 2-keto-3-deoxy-6-phosphogluconate aldolase. II. Chemical evidence for a three-subunit molecule (1971), J. Biol. Chem., 246, 2075-2083.
[Vandlen 1973] Vandlen, R.L.; Ersfeld, D.L.; Tulinsky, A.; Wood, W.A. Confirmation of a trimeric subunit arrangement for 2-keto-3-deoxy-6-phosphogluconic aldolase using X-ray crystallographic methods (1973), J. Biol. Chem., 248, 2251-2253.
[Wood 1972] Wood, W.A. 2-Keto-3-deoxy-6-phosphogluconic and related aldolases (1972), The Enzymes, 3rd Ed. (Boyer, P. D. , ed. ), 7, 281-302.
[Hammerstedt 1975] Hammerstedt, R.H.; Möhler, H.; Decker, K.A.; Ehrsfeld, D.; Wood, W.A. 2-Keto-3-deoxy-6-phosphogluconic aldolase (1975), Methods Enzymol., 42C, 258-264.
[Meloche 1975a] Meloche, H.P.; Mehler, L.; Wurster, J.M. The stereochemistry at carbon 3 of pyruvate lyase condensation products. 2-Keto-3-deoxygluconate-6-phosphate aldolase (1975), J. Biol. Chem., 250, 6870-6874.
[Meloche 1975b] Meloche, H.P.; Monti, C.T. The stereochemistry, at carbon 3 of pyruvate lyase condensation products. 2-Keto-3-deoxygluconate-6-phosphate and 2-keto-3-deoxygalactonate-6-phosphate aldolase of Pseudomonas saccharophila (1975), J. Biol. Chem., 250, 6875-6879.
[Monti 1979] Monti, C.T.; Waterbor, J.W.; Meloche, H.P. Interaction of the chiral pyruvate analog, 2-keto-3-bromobutyrate with pyruvate lyases. 2-Keto-3-deoxygluconate-6-phosphate aldolase of Pseudomonas putida (1979), J. Biol. Chem., 254, 5862-5865.
[Suzuki 1980] Suzuki, N.; Wood, W.A. Complete primary structure of 2-keto-3-deoxy-6-phosphogluconate aldolase (1980), J. Biol. Chem., 255, 3427-3435.
[Mavridis 1982] Mavridis, I.M.; Hatada, M.H.; Tulinski, A.; Lebioda, L. Structure of 2-keto-3-deoxy-6-phosphogluconate aldolase at 2.8 A resolution (1982), J. Mol. Biol., 162, 419-444.
[Scopes 1984] Scopes, R.K. Use of differential dye-ligand chromatography with affinity elution for enzyme purification: 2-keto-3-deoxy-6-phosphogluconate aldolase from Zymomonas mobilis (1984), Anal. Biochem., 136, 525-529.
[Knappmann 1995] Knappmann, B.R.; Steigel, A.; Kula, M.R. Investigation of 2-oxo-3-deoxy-5-phosphogluconate aldolase from Zymomonas mobilis as a catalyst in organic synthesis (1995), Biotechnol. Appl. Biochem., 22, 107-120.
[Shuttleworth 1985] Shuttleworth, K.L.; Unz, R.F.; Wichlacz, P.L. Glucose catabolism in strains of acidophilic, heterotrophic bacteria (1985), Appl. Environ. Microbiol., 50, 573-579.
[Chakrabarti 1987] Chakrabarti, S.K.; Mishra, A.K.; Chakrabartty, P.K. Metabolism of glucose and gluconate in fast- and slow-growing rhizobia (1987), Phytochemistry, 26, 85-87.
[Shelton 1995] Shelton, M.C.; Toone, E.J. Differential dye-ligand chromatography as a general purification protocol for 2-keto-3-deoxy-6-phosphogluconate aldolases (1995), Tetrahedron, 6, 207-211.
[Mendz 1994] Mendz, G.L.; Hazell, S.L.; Burns, B.P. The Entner-Doudoroff pathway in Helicobacter pylori (1994), Arch. Biochem. Biophys., 312, 349-356.
[Taha 1994] Taha, T.S.; Deits, T.L. Purification and characterization of 2-keto-3-deoxy-6-phosphogluconate aldolase from Azotobacter vinelandii: evidence that the enzyme is bifunctional towards 2-keto-4-hydroxyglutarate cleavage (1994), Biochem. Biophys. Res. Commun., 200, 459-466.
[Conway 1991] Conway, T.; Fliege, R.; Jones-Kilpatrick, D.; Liu, J.; Barnell, W.O.; Egan, S.E. Cloning, characterization and expression of the Zymomonas mobilis eda gene that encodes 2-keto-3-deoxy-6-phosphogluconate aldolase of the Entner-Doudoroff pathway (1991), Mol. Microbiol., 5, 2901-2911.
[Griffiths 2002] Griffiths, J.S.; Wymer, N.J.; Njolito, E.; Niranjanakumari, S.; Fierke, C.A.; Toone, E.J. Cloning, Isolation and Characterization of the Thermotoga Maritima KDPG aldolase (2002), Bioorg. Med. Chem., 10, 545-550.
[Buchanan 1999] Buchanan, L.V.; Mehta, N.; Pocivavsek, L.; Niranjanakumari, S.; Toone, E.J.; Naismith, J.H. Initiating a structural study of 2-keto-3-deoxy-6-phosphogluconate aldolase from Escherichia coli (1999), Acta Crystallogr. Sect. D, 55, 1946-1948.
[Bell 2003] Bell, B.J.; Watanabe, L.; Rios-Steiner, J.L.; Tulinsky, A.; Lebioda, L.; Arni, R.K. Structure of 2-keto-3-deoxy-6-phosphogluconate (KDPG) aldolase from Pseudomonas putida (2003), Acta Crystallogr. Sect. D, 59, 1454-1458.
[Fong 2000] Fong, S.; Machajewski, T.D.; Mak, C.C.; Wong, C. Directed evolution of D-2-keto-3-deoxy-6-phosphogluconate aldolase to new variants for the efficient synthesis of D- and L-sugars (2000), Chem. Biol., 7, 873-883.
[Allard 2001] Allard, J.; Grochulski, P.; Sygusch, J. Covalent intermediate trapped in 2-keto-3-deoxy-6-phosphogluconate (KDPG) aldolase structure at 1.95-A resolution (2001), Proc. Natl. Acad. Sci. USA, 98, 3679-3684.
[Wymer 2001] Wymer, N.; Buchanan, L.V.; Henderson, D.; Mehta, N.; Botting, C.H.; Pocivavsek, L.; Fierke, C.A.; Toone, E.J.; Naismith, J.H. Directed evolution of a new catalytic site in 2-keto-3-deoxy-6-phosphogluconate aldolase from Escherichia coli (2001), Structure, 9, 1-9.
[Braga 2004] Braga, R.; Hecquet, L.; Blonski, C. Slow-binding inhibition of 2-keto-3-deoxy-6-phosphogluconate (KDPG) aldolase (2004), Bioorg. Med. Chem., 12, 2965-2972.
[Fullerton 2006] Fullerton, S.W.B.; Griffiths, J.S.; Merkel, A.B.; Cheriyan, M.; Wymer, N.J.; Hutchins, M.J.; Fierke, C.A.; Toone, E.J.; Naismith, J.H. Mechanism of the class I KDPG aldolase (2006), Bioorg. Med. Chem., 14, 3002-3010.
[Theodossis 2004] Theodossis, A.; Walden, H.; Westwick, E.J.; Connaris, H.; Lamble, H.J.; Hough, D.W.; Danson, M.J.; Taylor, G.L. The structural basis for substrate promiscuity in 2-keto-3-deoxygluconate aldolase from the Entner-Doudoroff pathway in Sulfolobus solfataricus (2004), J. Biol. Chem., 279, 43886-43892.
[Voss 2006] Voss, I.; Steinbüchel, A. Application of a KDPG-aldolase gene-dependent addiction system for enhanced production of cyanophycin in Ralstonia eutropha strain H16 (2006), Metab. Eng., 8, 66-78.
[Walters 2008] Walters, M.J.; Srikannathasan, V.; McEwan, A.R.; Naismith, J.H.; Fierke, C.A.; Toone, E.J. Characterization and crystal structure of Escherichia coli KDPGal aldolase (2008), Bioorg. Med. Chem., 16, 710-720.
[Selby 2006] Selby, C.P.; Sancar, A. A cryptochrome/photolyase class of enzymes with single-stranded DNA-specific photolyase activity (2006), Proc. Natl. Acad. Sci. USA, 103, 17696-17700.
[Cheriyan 2007] Cheriyan, M.; Toone, E.J.; Fierke, C.A. Mutagenesis of the phosphate-binding pocket of KDPG aldolase enhances selectivity for hydrophobic substrates (2007), Protein Sci., 16, 2368-2377.
[Zhang 2008] Zhang, Q.; Gao, F.; Qi, J.; Cheng, H.; Liu, Y.; Gao, G.F. Cloning, expression, purification, crystallization and preliminary X-ray diffraction analysis of 2-keto-3-deoxy-6-phosphogluconate (KDPG) aldolase from Streptococcus suis serotype 2 (2008), Acta Crystallogr. Sect. F, 64, 997-999.
[Ishikawa 2008] Ishikawa, K.; Gunji, Y.; Yasueda, H.; Asano, K. Improvement of L-lysine production by Methylophilus methylotrophus from methanol via the Entner-Doudoroff pathway, originating in Escherichia coli (2008), Biosci. Biotechnol. Biochem., 72, 2535-2542.
[Pauluhn 2008] Pauluhn, A.; Ahmed, H.; Lorentzen, E.; Buchinger, S.; Schomburg, D.; Siebers, B.; Pohl, E. Crystal structure and stereochemical studies of KD(P)G aldolase from Thermoproteus tenax (2008), Proteins, 72, 35-43.
[Ryu 2010] Ryu, H.C.; Park, S.Y.; Lee, S.H.; Kim, J.S. Cloning, expression, purification, crystallization and preliminary X-ray diffraction analysis of 2-keto-3-deoxy-6-phosphogluconate aldolase from Zymomonas mobilis ZM4 (2010), Acta Crystallogr. Sect. F, 66, 471-473.
[Harada 2010] Harada, E.; Iida, K.I.; Shiota, S.; Nakayama, H.; Yoshida, S.I. Glucose metabolism in Legionella pneumophila: dependence on the Entner-Doudoroff pathway and connection with intracellular bacterial growth (2010), J. Bacteriol., 192, 2892-2899.
[Lin 2012] Lin, K.; Elbahloul, Y.; Steinbuechel, A. Physiological conditions conducive to high cell density and high cyanophycin content in Ralstonia eutropha strain H16 possessing a KDPG aldolase gene-dependent addiction system (2012), Appl. Microbiol. Biotechnol., 93, 1885-1894.
[Cheriyan 2012] Cheriyan, M.; Toone, E.J.; Fierke, C.A. Improving upon nature: active site remodeling produces highly efficient aldolase activity toward hydrophobic electrophilic substrates (2012), Biochemistry, 51, 1658-1668.
[Schapfl 2018] Schapfl, M.; Baier, S.; Fries, A.; Ferlaino, S.; Waltzer, S.; Mueller, M.; Sprenger, G.A. Extended substrate range of thiamine diphosphate-dependent MenD enzyme by coupling of two C-C-bonding reactions (2018), Appl. Microbiol. Biotechnol., 102, 8359-8372 .
[Zaitsev 2018] Zaitsev, V.; Johnsen, U.; Reher, M.; Ortjohann, M.; Taylor, G.L.; Danson, M.J.; Schoenheit, P.; Crennell, S.J. Insights into the substrate specificity of archaeal Entner-Doudoroff aldolases the structures of Picrophilus torridus 2-keto-3-deoxygluconate aldolase and Sulfolobus solfataricus 2-keto-3-deoxy-6-phosphogluconate aldolase in complex with 2-keto-3-deoxy-6 (2018), Biochemistry, 57, 3797-3806 .
[Sutter 2016] Sutter, J.M.; Taestensen, J.B.; Johnsen, U.; Soppa, J.; Schoenheit, P. Key enzymes of the semiphosphorylative Entner-Doudoroff pathway in the haloarchaeon Haloferax volcanii characterization of glucose dehydrogenase, gluconate dehydratase, and 2-keto-3-deoxy-6-phosphogluconate aldolase (2016), J. Bacteriol., 198, 2251-2262 .
[Morita 2017] Morita, K.; Nomura, Y.; Ishii, J.; Matsuda, F.; Kondo, A.; Shimizu, H. Heterologous expression of bacterial phosphoenol pyruvate carboxylase and Entner-Doudoroff pathway in Saccharomyces cerevisiae for improvement of isobutanol production (2017), J. Biosci. Bioeng., 124, 263-270 .
[Seo 2018] Seo, P.W.; Ryu, H.C.; Gu, D.H.; Park, H.S.; Park, S.Y.; Kim, J.S. Structures of Zymomonas 2-keto-3-deoxy-6-phosphogluconate aldolase with and without a substrate analog at the phosphate-binding loop (2018), J. Microbiol. Biotechnol., 28, 1339-1345 .
[Nishiyama 2017] Nishiyama, R.; Inoue, A.; Ojima, T. Identification of 2-keto-3-deoxy-D-gluconate kinase and 2-keto-3-deoxy-D-phosphogluconate aldolase in an alginate-assimilating bacterium, Flavobacterium sp. strain UMI-01 (2017), Mar. Drugs, 15, pii: E37 .